Relations of Homo sapiens L-4-hydroxyglutamic semialdehyde in Recon X, through Pathway Commons
These relations were computed from reaction records, so a cited paper may support only one of the underlying steps.

L-4-hydroxyglutamic semialdehyde is produced from (3R,5S)-1-pyrroline-3-hydroxy-5-carboxylic acid [PMID 12660328, 15849464]; erythro-4-hydroxy-L-glutamate(1-) [PMID 15849464].
L-4-hydroxyglutamic semialdehyde is used to produce (3R,5S)-1-pyrroline-3-hydroxy-5-carboxylic acid [PMID 12660328, 15849464]; erythro-4-hydroxy-L-glutamate(1-) [PMID 15849464].